Pmfbp1, Cntln, Sun5 mouse PMID:34389728
Organism: Mus musculus
Type: Gene Ontology causal activity model

Activities:
1. activity of Cntln [PMID 34389728]
   is causally upstream of or within spermatogenesis [PMID 34389728]
2. activity of Cntln [PMID 34389728]
   is causally upstream of or within single fertilization [PMID 34389728]
3. activity of Sun5 [PMID 34389728]
   occurs in: sperm head-tail coupling apparatus [PMID 34389728]
4. activity of Pmfbp1 [PMID 34389728]
   occurs in: sperm head-tail coupling apparatus [PMID 34389728]
5. activity of Cntln [PMID 34389728]
   is causally upstream of or within regulation of protein localization [PMID 34389728]
6. activity of Sun5 [PMID 34389728]
   is causally upstream of or within regulation of protein localization [PMID 34389728]
7. activity of Pmfbp1 [PMID 34389728]
   is causally upstream of or within regulation of protein localization [PMID 34389728]
8. protein binding, enabled by Pmfbp1 [PMID 34389728]
9. protein binding, enabled by Sun5 [PMID 34389728]
10. protein binding, enabled by Cntln [PMID 34389728]

Gene products: Cntln, Pmfbp1, Sun5